NVP ABE171
Rattus norvegicus, Comparative Toxicogenomics Database, MeSH C451724

Interactions in context:
- NVP ABE171 inhibits the reaction [Lipopolysaccharides results in increased secretion of EPX protein] (PMID 11907180)
- NVP ABE171 inhibits the reaction [ovalbumin-alum results in increased secretion of EPX protein] (PMID 11907180)
- NVP ABE171 inhibits the reaction [Lipopolysaccharides results in increased secretion of MPO protein] (PMID 11907180)

Effects on cell and tissue processes:
- NVP ABE171 inhibits the reaction [ovalbumin-alum results in increased positive regulation of eosinophil activation], in Lung, Eosinophils (PMID 11907180)
- NVP ABE171 inhibits the reaction [ovalbumin-alum results in increased positive regulation of eosinophil extravasation], in Lung, Eosinophils (PMID 11907180)
- NVP ABE171 inhibits the reaction [Lipopolysaccharides results in increased positive regulation of neutrophil activation], in Lung, Neutrophils (PMID 11907180)
- NVP ABE171 inhibits the reaction [Lipopolysaccharides results in increased positive regulation of neutrophil extravasation], in Lung, Neutrophils (PMID 11907180)
